Curated chemical-gene interactions, Comparative Toxicogenomics Database
Organism: Bos taurus

The compound results in increased activity of protein:
- GPX1 (PMID 19269156)
- GPX3 (PMID 19448000)

The compound results in increased expression of protein:
- GPX1, GPX3 (PMID 19448000)

The compound results in increased expression of mRNA:
- GPX1 (PMID 19269156)

Interactions in context:
- the compound inhibits the reaction [IL1B protein results in increased expression of ADAMTS4 mRNA] (PMID 16206353)
- the compound inhibits the reaction [IL1B protein results in decreased expression of COL2A1 mRNA] (PMID 16206353)
- the compound inhibits the reaction [IL1B protein results in decreased expression of TGFBR2 mRNA] (PMID 16206353)
- the compound inhibits the reaction [IL1B protein results in increased expression of MMP1 mRNA] (PMID 16206353)
- the compound promotes the reaction [IL1B protein results in increased phosphorylation of MAPK1 protein] (PMID 16206353)
- the compound promotes the reaction [IL1B protein results in increased phosphorylation of MAPK3 protein] (PMID 16206353)

Compound: Selenomethionine (MeSH D012645)
